Pathway: glycolysis
Organism: Staphylococcus aureus (strain USA300)

Class: Carbohydrate degradation

Sub-pathway: D-glyceraldehyde 3-phosphate and glycerone phosphate from D-glucose
Step 2 of 4: Glucose-6-phosphate isomerase, gene pgi (SAUSA300_0865), UniProt Q2FIB3, EC 5.3.1.9
  alpha-D-glucose 6-phosphate = beta-D-fructose 6-phosphate [RHEA:11816]
  Location: Cytoplasm
  Function: Catalyzes the reversible isomerization of glucose-6-phosphate to fructose-6-phosphate.
  Evidence for the pathway: by sequence model
Step 4 of 4: Fructose-bisphosphate aldolase class 1, gene fda (SAUSA300_2540), UniProt Q2FDQ4, EC 4.1.2.13
  beta-D-fructose 1,6-bisphosphate = D-glyceraldehyde 3-phosphate + dihydroxyacetone phosphate [RHEA:14729]
  Evidence for the pathway: by sequence model

Sub-pathway: D-glyceraldehyde 3-phosphate from glycerone phosphate
Step 1 of 1: Triosephosphate isomerase, gene tpiA (SAUSA300_0758), UniProt Q2FIL9, EC 5.3.1.1
  D-glyceraldehyde 3-phosphate = dihydroxyacetone phosphate [RHEA:18585]
  Location: Cytoplasm
  Function: Involved in the gluconeogenesis. Catalyzes stereospecifically the conversion of dihydroxyacetone phosphate (DHAP) to D-glyceraldehyde-3-phosphate (G3P).
  Evidence for the pathway: by sequence model

Sub-pathway: pyruvate from D-glyceraldehyde 3-phosphate
Step 2 of 5: Phosphoglycerate kinase, gene pgk (SAUSA300_0757), UniProt Q2FIM0, EC 2.7.2.3
  (2R)-3-phosphoglycerate + ATP = (2R)-3-phospho-glyceroyl phosphate + ADP [RHEA:14801]
  Location: Cytoplasm
  Evidence for the pathway: by sequence model
Step 3 of 5: 2,3-bisphosphoglycerate-dependent phosphoglycerate mutase, gene gpmA (SAUSA300_2362), UniProt Q2FE81, EC 5.4.2.11
  (2R)-2-phosphoglycerate = (2R)-3-phosphoglycerate [RHEA:15901]
  Evidence for the pathway: by sequence model
Step 4 of 5: Enolase, gene eno (SAUSA300_0760), UniProt Q2FIL7, EC 4.2.1.11
  (2R)-2-phosphoglycerate = phosphoenolpyruvate + H2O [RHEA:10164]
  Cofactors: Mg(2+)
  Location: Cytoplasm. Secreted. Cell surface
  Evidence for the pathway: by sequence model
Step 5 of 5: Pyruvate kinase, gene pyk (SAUSA300_1644), UniProt Q2FG40, EC 2.7.1.40
  pyruvate + ATP = phosphoenolpyruvate + ADP + H(+) [RHEA:18157]
  Cofactors: Mg(2+), K(+)
